Organism: Homo sapiens

Receptors in cell-cell communication lists:
CXADR (Coxsackievirus and adenovirus receptor): listed by NicheNet v2

Ligand: KLRA1P